Organism: Homo sapiens

Regulation collected from pathway and interaction resources:
- FOXP3 (Forkhead box protein P3) regulates transcription of [this gene product] [HTRIdb; PMID 20554955]
- Binding partners, no direction known: CEP70 [HuRI, IntAct; PMID 25416956, 32296183]; TFCP2 [HuRI, IntAct; PMID 25416956, 32296183]

Intercellular roles and location: intracellular

Target: YJU2
Identifier: Q9BW85
Protein name: Splicing factor YJU2